Regulon: PhnR regulon
Organism: Pseudomonas putida KT2440
Source: RegPrecise 3
Regulator type: Transcription factor
Regulation mode: repressor
Size: 7 genes in 2 operons
Method: comparative genomics reconstruction; positions are relative to the first gene's start codon
Biological process: Phosphonate utilization; 2-aminoethylphosphonate utilization
Regulator family: GntR/Others
Regulator locus tag: PP1727
Regulog: PhnR - Pseudomonadaceae

Regulated operons:
Operon phnR
  Sites: TGGTCTAGGTCA at -251 (score 4.1); TGGACTAGTCCA at -28 (score 5.3)
  phnR (PP1727): 2-aminoethylphosphonate uptake and metabolism regulator, GntR family
Operon phnS-PF01663-phnU-phnV-phnT-COG0560
  Sites: TGGACTAGTCCA at -311 (score 5.3); TGACCTAGACCA at -88 (score 5.3)
  phnS (PP1726): 2-aminoethylphosphonate ABC transporter, periplasmic binding component (TC 3.A.1.9.1)
  PF01663 (PP1725): type I phosphodiesterase
  phnU (PP1724): 2-aminoethylphosphonate ABC transporter, permease protein I (TC 3.A.1.9.1)
  phnV (PP1723): 2-aminoethylphosphonate ABC transporter, permease protein II (TC 3.A.1.9.1)
  phnT (PP1722): 2-aminoethylphosphonate ABC transporter, ATP-binding protein (TC 3.A.1.9.1)
  COG0560 (PP1721): Phosphoserine phosphatase (EC 3.1.3.3)
